Oxyquinoline
Sus scrofa, Comparative Toxicogenomics Database, MeSH D015125

Effects on cell and tissue processes:
- [Bungarotoxins affects metabolic process] which results in decreased abundance of Oxyquinoline, in Serum (PMID 34343594)
